Nitrogen Oxides
Homo sapiens, Comparative Toxicogenomics Database, MeSH D009589

Interactions in context:
- [Air Pollutants results in increased abundance of Nitrogen Oxides] which affects the expression of AHCYL2 mRNA (PMID 28151741)
- [Air Pollutants results in increased abundance of Nitrogen Oxides] which results in increased methylation of AHCYL2 gene (PMID 28151741)
- Nitrogen Oxides inhibits the reaction [Benzo(a)pyrene results in increased expression of BAX protein] (PMID 16041517)
- [Benzo(a)pyrene co-treated with Nitrogen Oxides] results in increased expression of BCL2 protein (PMID 16041517)
- Nitrogen Oxides inhibits the reaction [Benzo(a)pyrene results in increased expression of BID protein] (PMID 16041517)
- [Air Pollutants results in increased abundance of Nitrogen Oxides] which affects the methylation of CACNA2D3 gene (PMID 34941772)
- [Air Pollutants results in increased abundance of [Particulate Matter co-treated with Carbon co-treated with Sulfur Dioxide co-treated with Nitrogen Oxides co-treated with Carbon Monoxide]] which results in increased expression of CASP3 mRNA (PMID 31268311)
- Nitrogen Oxides inhibits the reaction [Benzo(a)pyrene results in increased cleavage of CASP3 protein] (PMID 16041517)
- [Air Pollutants results in increased abundance of [Particulate Matter co-treated with Carbon co-treated with Sulfur Dioxide co-treated with Nitrogen Oxides co-treated with Carbon Monoxide]] which results in increased expression of CASP8 mRNA (PMID 31268311)
- Nitrogen Oxides inhibits the reaction [Benzo(a)pyrene results in increased cleavage of CASP8 protein] (PMID 16041517)
- [Air Pollutants results in increased abundance of [Particulate Matter co-treated with Carbon co-treated with Sulfur Dioxide co-treated with Nitrogen Oxides co-treated with Carbon Monoxide]] which results in increased expression of CASP9 mRNA (PMID 31268311)
- [Air Pollutants results in increased abundance of [Particulate Matter co-treated with Carbon co-treated with Sulfur Dioxide co-treated with Nitrogen Oxides]] which results in increased expression of CASP9 mRNA (PMID 31268311)
- Nitrogen Oxides inhibits the reaction [Benzo(a)pyrene results in increased cleavage of CASP9 protein] (PMID 16041517)
- [Air Pollutants results in increased abundance of Nitrogen Oxides] which affects the methylation of CD163 gene (PMID 34941772)
- [Air Pollutants results in increased abundance of Nitrogen Oxides] which results in increased methylation of COL17A1 (PMID 28843141)
- [Air Pollutants results in increased abundance of Nitrogen Oxides] which affects the expression of CXCL8 mRNA (PMID 28151741)
- Nitrogen Oxides inhibits the reaction [Benzo(a)pyrene affects the localization of CYCS protein] (PMID 16041517)
- [Air Pollutants results in increased abundance of [Particulate Matter co-treated with Carbon co-treated with Sulfur Dioxide co-treated with Nitrogen Oxides]] which results in increased expression of DDIT3 mRNA (PMID 31268311)
- [Air Pollutants results in increased abundance of Nitrogen Oxides] which affects the methylation of FAM111B gene (PMID 34941772)
- Nitrogen Oxides inhibits the reaction [Benzo(a)pyrene results in increased expression of FAS protein] (PMID 16041517)
- Nitrogen Oxides inhibits the reaction [Benzo(a)pyrene results in increased expression of FASLG protein] (PMID 16041517)
- GSTP1 gene SNP affects the susceptibility to Nitrogen Oxides (PMID 18709160)
- [Air Pollutants results in increased abundance of Nitrogen Oxides] which affects the methylation of HAAO gene (PMID 34941772)
- [Air Pollutants results in increased abundance of [Particulate Matter co-treated with Carbon co-treated with Sulfur Dioxide co-treated with Nitrogen Oxides]] which results in increased expression of HSPA5 mRNA (PMID 31268311)
- [Air Pollutants results in increased abundance of [Particulate Matter co-treated with Carbon co-treated with Sulfur Dioxide co-treated with Nitrogen Oxides]] which results in increased expression of IKBKB mRNA (PMID 31268311)
- [Air Pollutants results in increased abundance of [Particulate Matter co-treated with Carbon co-treated with Sulfur Dioxide co-treated with Nitrogen Oxides co-treated with Carbon Monoxide]] which results in increased secretion of IL6 protein (PMID 31268311)
- [Air Pollutants results in increased abundance of [Particulate Matter co-treated with Carbon co-treated with Sulfur Dioxide co-treated with Nitrogen Oxides]] which results in increased secretion of IL6 protein (PMID 31268311)
- Nitrogen Oxides inhibits the reaction [Benzo(a)pyrene results in increased expression of JUN protein] (PMID 16041517)
- [Air Pollutants results in increased abundance of Nitrogen Oxides] which affects the expression of LARP1B mRNA (PMID 28151741)
- Nitrogen Oxides inhibits the reaction [Benzo(a)pyrene results in increased expression of MAP3K1 protein] (PMID 16041517)
- Nitrogen Oxides inhibits the reaction [Benzo(a)pyrene results in increased expression of MAPK8 protein] (PMID 16041517)
- [Air Pollutants results in increased abundance of Nitrogen Oxides] which affects the methylation of MB21D2 gene (PMID 34941772)
- [Benzo(a)pyrene co-treated with Nitrogen Oxides] results in increased expression of MCL1 protein (PMID 16041517)
- [Air Pollutants results in increased abundance of Nitrogen Oxides] which affects the methylation of MICAL1 gene (PMID 34941772)
- [Air Pollutants results in increased abundance of [Particulate Matter co-treated with Carbon co-treated with Sulfur Dioxide co-treated with Nitrogen Oxides co-treated with Carbon Monoxide]] which results in increased expression of MIR1224 mRNA (PMID 31268311)
- [Air Pollutants results in increased abundance of [Particulate Matter co-treated with Carbon co-treated with Sulfur Dioxide co-treated with Nitrogen Oxides]] which results in increased expression of MIR125A mRNA (PMID 31268311)
- [Air Pollutants results in increased abundance of [Particulate Matter co-treated with Carbon co-treated with Sulfur Dioxide co-treated with Nitrogen Oxides]] which results in increased expression of MIR1468 mRNA (PMID 31268311)
- [Air Pollutants results in increased abundance of [Particulate Matter co-treated with Carbon co-treated with Sulfur Dioxide co-treated with Nitrogen Oxides]] which results in increased expression of MIR146B mRNA (PMID 31268311)
- [Air Pollutants results in increased abundance of [Particulate Matter co-treated with Carbon co-treated with Sulfur Dioxide co-treated with Nitrogen Oxides]] which results in increased expression of MIR155 mRNA (PMID 31268311)
- [Air Pollutants results in increased abundance of [Particulate Matter co-treated with Carbon co-treated with Sulfur Dioxide co-treated with Nitrogen Oxides co-treated with Carbon Monoxide]] which results in increased expression of MIR186 mRNA (PMID 31268311)
- [Air Pollutants results in increased abundance of [Particulate Matter co-treated with Carbon co-treated with Sulfur Dioxide co-treated with Nitrogen Oxides co-treated with Carbon Monoxide]] which results in increased expression of MIR197 mRNA (PMID 31268311)
- [Air Pollutants results in increased abundance of [Particulate Matter co-treated with Carbon co-treated with Sulfur Dioxide co-treated with Nitrogen Oxides co-treated with Carbon Monoxide]] which results in increased expression of MIR21 mRNA (PMID 31268311)
- [Air Pollutants results in increased abundance of [Particulate Matter co-treated with Carbon co-treated with Sulfur Dioxide co-treated with Nitrogen Oxides]] which results in increased expression of MIR21 mRNA (PMID 31268311)
- [Air Pollutants results in increased abundance of [Particulate Matter co-treated with Carbon co-treated with Sulfur Dioxide co-treated with Nitrogen Oxides]] which results in increased expression of MIR210 mRNA (PMID 31268311)
- [Air Pollutants results in increased abundance of [Particulate Matter co-treated with Carbon co-treated with Sulfur Dioxide co-treated with Nitrogen Oxides]] which results in increased expression of MIR23C mRNA (PMID 31268311)
- [Air Pollutants results in increased abundance of [Particulate Matter co-treated with Carbon co-treated with Sulfur Dioxide co-treated with Nitrogen Oxides co-treated with Carbon Monoxide]] which results in increased expression of MIR2861 mRNA (PMID 31268311)
- [Air Pollutants results in increased abundance of [Particulate Matter co-treated with Carbon co-treated with Sulfur Dioxide co-treated with Nitrogen Oxides]] which results in increased expression of MIR30A mRNA (PMID 31268311)
- [Air Pollutants results in increased abundance of [Particulate Matter co-treated with Carbon co-treated with Sulfur Dioxide co-treated with Nitrogen Oxides]] which results in increased expression of MIR320A mRNA (PMID 31268311)
- [Air Pollutants results in increased abundance of [Particulate Matter co-treated with Carbon co-treated with Sulfur Dioxide co-treated with Nitrogen Oxides co-treated with Carbon Monoxide]] which results in increased expression of MIR342 mRNA (PMID 31268311)
- [Air Pollutants results in increased abundance of [Particulate Matter co-treated with Carbon co-treated with Sulfur Dioxide co-treated with Nitrogen Oxides co-treated with Carbon Monoxide]] which results in increased expression of MIR3654 mRNA (PMID 31268311)
- [Air Pollutants results in increased abundance of [Particulate Matter co-treated with Carbon co-treated with Sulfur Dioxide co-treated with Nitrogen Oxides co-treated with Carbon Monoxide]] which results in increased expression of MIR374B mRNA (PMID 31268311)
- [Air Pollutants results in increased abundance of [Particulate Matter co-treated with Carbon co-treated with Sulfur Dioxide co-treated with Nitrogen Oxides]] which results in increased expression of MIR466 mRNA (PMID 31268311)
- [Air Pollutants results in increased abundance of [Particulate Matter co-treated with Carbon co-treated with Sulfur Dioxide co-treated with Nitrogen Oxides]] which results in increased expression of MIR483 mRNA (PMID 31268311)
- [Air Pollutants results in increased abundance of [Particulate Matter co-treated with Carbon co-treated with Sulfur Dioxide co-treated with Nitrogen Oxides]] which results in increased expression of MIR503 mRNA (PMID 31268311)
- [Air Pollutants results in increased abundance of [Particulate Matter co-treated with Carbon co-treated with Sulfur Dioxide co-treated with Nitrogen Oxides co-treated with Carbon Monoxide]] which results in increased expression of MIR615 mRNA (PMID 31268311)
- [Air Pollutants results in increased abundance of [Particulate Matter co-treated with Carbon co-treated with Sulfur Dioxide co-treated with Nitrogen Oxides co-treated with Carbon Monoxide]] which results in increased expression of MIR6722 mRNA (PMID 31268311)
- [Air Pollutants results in increased abundance of [Particulate Matter co-treated with Carbon co-treated with Sulfur Dioxide co-treated with Nitrogen Oxides co-treated with Carbon Monoxide]] which results in increased expression of MIR93 mRNA (PMID 31268311)
- [Air Pollutants results in increased abundance of [Particulate Matter co-treated with Carbon co-treated with Sulfur Dioxide co-treated with Nitrogen Oxides co-treated with Carbon Monoxide]] which results in increased expression of MIRLET7E mRNA (PMID 31268311)
- [Air Pollutants results in increased abundance of [Particulate Matter co-treated with Carbon co-treated with Sulfur Dioxide co-treated with Nitrogen Oxides]] which results in increased expression of MIRLET7E mRNA (PMID 31268311)
- [Air Pollutants results in increased abundance of [Particulate Matter co-treated with Carbon co-treated with Sulfur Dioxide co-treated with Nitrogen Oxides co-treated with Carbon Monoxide]] which results in increased expression of MIRLET7I mRNA (PMID 31268311)
- [Air Pollutants results in increased abundance of Nitrogen Oxides] which affects the expression of MTMR2 mRNA (PMID 28151741)
- [Air Pollutants results in increased abundance of Nitrogen Oxides] which results in decreased methylation of MTMR2 gene (PMID 28151741)
- [Air Pollutants results in increased abundance of [Particulate Matter co-treated with Carbon co-treated with Sulfur Dioxide co-treated with Nitrogen Oxides]] which results in increased expression of MYD88 mRNA (PMID 31268311)
- NOS2 gene SNP affects the susceptibility to [Air Pollutants results in increased abundance of Nitrogen Oxides] (PMID 37386634)
- [Air Pollutants results in increased abundance of Nitrogen Oxides] which affects the expression of NOX1 mRNA (PMID 28151741)
- [Air Pollutants results in increased abundance of Nitrogen Oxides] which results in decreased methylation of PATL2 (PMID 28843141)
- [Air Pollutants results in increased abundance of Nitrogen Oxides] which affects the methylation of PEBP1 gene (PMID 34941772)
- [Air Pollutants results in increased abundance of Nitrogen Oxides] which affects the methylation of PLCXD2 gene (PMID 34941772)
- [Air Pollutants results in increased abundance of Nitrogen Oxides] which affects the methylation of RPRD1B gene (PMID 34941772)
- [Air Pollutants results in increased abundance of Nitrogen Oxides] which affects the methylation of SCLT1 gene (PMID 34941772)
- [Air Pollutants results in increased abundance of Nitrogen Oxides] which affects the methylation of SERPINF2 gene (PMID 34941772)
- SFTPA1 gene SNP affects the susceptibility to [Air Pollutants results in increased abundance of Nitrogen Oxides] (PMID 37386634)
- [Air Pollutants results in increased abundance of Nitrogen Oxides] which affects the methylation of SH3D21 gene (PMID 34941772)
- [Air Pollutants results in increased abundance of Nitrogen Oxides] which affects the methylation of SUPT3H gene (PMID 34941772)
- [Air Pollutants results in increased abundance of Nitrogen Oxides] which results in decreased methylation of TENM1 (PMID 28843141)
- [Air Pollutants results in increased abundance of [Particulate Matter co-treated with Carbon co-treated with Sulfur Dioxide co-treated with Nitrogen Oxides]] which results in increased expression of TLR2 mRNA (PMID 31268311)
- TMEM175 gene SNP affects the susceptibility to [Air Pollutants results in increased abundance of Nitrogen Oxides] (PMID 38970158)
- [Air Pollutants results in increased abundance of [Particulate Matter co-treated with Carbon co-treated with Sulfur Dioxide co-treated with Nitrogen Oxides co-treated with Carbon Monoxide]] which results in increased secretion of TNF protein (PMID 31268311)
- [Air Pollutants results in increased abundance of [Particulate Matter co-treated with Carbon co-treated with Sulfur Dioxide co-treated with Nitrogen Oxides]] which results in increased secretion of TNF protein (PMID 31268311)
- TNF gene SNP affects the susceptibility to Nitrogen Oxides (PMID 18709160)
- Nitrogen Oxides inhibits the reaction [Benzo(a)pyrene results in increased expression of TP53 protein] (PMID 16041517)
- [Air Pollutants results in increased abundance of Nitrogen Oxides] which results in decreased methylation of TRIM15 5' UTR (PMID 28843141)
- USP35 gene SNP affects the susceptibility to [Air Pollutants results in increased abundance of Nitrogen Oxides] (PMID 38970158)
- [Air Pollutants results in increased abundance of Nitrogen Oxides] which affects the methylation of YAP1 gene (PMID 34941772)

Effects on cell and tissue processes:
- Nitrogen Oxides results in increased aging, in Musculoskeletal System (PMID 27022889)
- [Air Pollutants results in increased abundance of Nitrogen Oxides] which affects DNA methylation on cytosine within a CG sequence, in Placenta (PMID 34941772)
- [Air Pollutants results in increased abundance of Nitrogen Oxides] which affects female pregnancy, in Placenta (PMID 34941772)
- Nitrogen Oxides affects gene expression, in Blood (PMID 25564368, 28151741)
- [Air Pollutants results in increased abundance of Nitrogen Oxides] which results in increased hypomethylation of CpG island, in Blood, Leukocytes (PMID 28843141)
- Nitrogen Oxides results in increased inflammatory response, in Plasma (PMID 23717615)
- [[[Vehicle Emissions results in increased abundance of Air Pollutants] which results in increased abundance of Nitrogen Oxides] which results in increased membrane lipid catabolic process] which results in increased abundance of 8-epi-prostaglandin F2alpha, in Urine (PMID 34417545)
- Nitrogen Oxides affects musculoskeletal movement, in Musculoskeletal System (PMID 29364820)
- [[[Vehicle Emissions results in increased abundance of Air Pollutants] which results in increased abundance of Nitrogen Oxides] which results in increased negative regulation of cholesterol metabolic process] which results in decreased abundance of Cholesterol, HDL, in Serum (PMID 34417545)
- [(1-hydroxy-2-oxo-3-(N-methyl-3-aminopropyl)-3-methyl-3-aminopropyl)-3-methyl-1-triazene affects nitric oxide metabolic process] which results in increased abundance of and results in increased export of Nitrogen Oxides, in Liver, Cell Line, Tumor (PMID 33408296)
- 2-aminoethoxydiphenylborane inhibits the reaction [[bisphenol A affects nitric oxide metabolic process] which results in increased abundance of Nitrogen Oxides], in Liver, Cell Line, Tumor (PMID 33408296)
- [bisphenol A affects nitric oxide metabolic process] which results in increased abundance of Nitrogen Oxides, in Liver, Cell Line, Tumor (PMID 33408296)
- [bisphenol A affects nitric oxide metabolic process] which results in increased abundance of Nitrogen Oxides, in Hep G2 Cells (PMID 36336871)
- [bisphenol A affects nitric oxide metabolic process] which results in increased abundance of Nitrogen Oxides, in HaCaT Cells (PMID 36336871)
- [perfluorooctanoic acid affects nitric oxide metabolic process] which results in increased abundance of Nitrogen Oxides, in Hep G2 Cells (PMID 36336871)
- [perfluorooctanoic acid affects nitric oxide metabolic process] which results in increased abundance of Nitrogen Oxides, in HaCaT Cells (PMID 36336871)
- [Air Pollutants results in increased abundance of Nitrogen Oxides] which affects placenta development, in Placenta (PMID 34941772)
- [Air Pollutants results in increased abundance of Nitrogen Oxides] which affects regulation of blood pressure, in Cardiovascular System, Blood (PMID 33603036)
- [Air Pollutants results in increased abundance of Nitrogen Oxides] which affects regulation of gene expression, in Blood Cells (PMID 35091019)
- [Air Pollutants results in increased abundance of Nitrogen Oxides] which affects regulation of heart rate, in Heart, Autonomic Nervous System (PMID 28129768)
- [Air Pollutants results in increased abundance of Nitrogen Oxides] which affects T cell homeostasis, in CD4-Positive T-Lymphocytes, CD8-Positive T-Lymphocytes (PMID 33603036)
